DMRT3: innate immunity interactions
Curated in InnateDB. Organism: Homo sapiens.

- TRIM23 interacts with DMRT3 (physical association). two hybrid, PMID 25416956